4-phenylenediamine
Cricetulus griseus, Comparative Toxicogenomics Database, MeSH C029728

Effects on cell and tissue processes:
- 4-phenylenediamine metabolite results in increased programmed DNA elimination by chromosome breakage, in Lung, Cell Line (PMID 30439388)
- 4-phenylenediamine results in increased programmed DNA elimination by chromosome breakage, in Lung, Cell Line (PMID 30439388)
